Relations of Homo sapiens LARS1 in Comparative Toxicogenomics Database, through Pathway Commons
This database curates links between chemicals and genes. Its gene-to-gene pairs are inferred by rule, often only because both genes are linked to the same chemical, so the cited papers may not show a direct effect.

LARS1 has its expression controlled by FGF2 [PMID 37664457]; NOG [PMID 27188386].
LARS1 has its state changed by AQP7 [PMID 11972053, 32406909]; AQP9 [PMID 11972053, 19341753, 32406909]; AS3MT [PMID 28537708, 32406909]; CTSL [PMID 23968587, 32406909]; GSTO1 [PMID 16930657, 32406909]; OGA; PNP [PMID 12928150, 19248796, 32406909]; SLCO1B1 [PMID 16479312, 32406909].
LARS1 is affected by 2,2',4,4'-Tetrabromodiphenyl ether [PMID 31675489]; 2,3,7,8-tetrachlorodibenzodioxine [PMID 20106945, 21632981, 34747641]; Bisphenol B [PMID 34186270]; CGP 52608 [PMID 28238834]; Resveratrol [PMID 23557933]; aflatoxin B1 [PMID 30157460]; all-trans-retinoic acid [PMID 23724009, 33167477]; aristolochic acid A [PMID 33212167]; arsenite(3-) [PMID 32406909]; benzo[a]pyrene diol epoxide I [PMID 20018196]; bisphenol A [PMID 30903817, 34186270, 37567409]; bisphenol F [PMID 34186270]; cadmium dichloride [PMID 25596134]; caffeine [PMID 35688186]; carbamazepine [PMID 25979313]; chloroacetaldehyde [PMID 25596134]; cidofovir anhydrous [PMID 25596134]; cisplatin [PMID 25596134]; crocidolite asbestos [PMID 29523930]; cyclosporin A [PMID 20106945, 25562108, 25596134, 27989131]; diuron [PMID 35967413]; dorsomorphin [PMID 27188386]; enzyme inhibitor [PMID 23301498]; fenofibrate [PMID 25596134]; geldanamycin [PMID 26705709].
LARS1 is affected by hydrogen peroxide [PMID 21179406]; ibuprofen [PMID 25596134]; ivermectin [PMID 32959892]; methyl methanesulfonate [PMID 23649840]; methylmercury chloride [PMID 28001369]; ochratoxin A [PMID 30559759]; perfluorooctane-1-sulfonic acid [PMID 36864359]; ribonucleotide; sunitinib [PMID 31533062]; temozolomide [PMID 31758290]; thimerosal [PMID 27188386]; torcetrapib [PMID 23228038]; trichostatin A [PMID 26272509, 27188386]; valproic acid [PMID 23179753, 25979313, 26272509, 27188386]; vorinostat [PMID 27188386].
LARS1 is in a complex with G3BP1; RORA.